Tetracycline biosynthesis (pathway)

ModelSEED model template for fungi. Each reaction is followed by the functional roles that bring it into a model.

NADPH + O2 + H+ + Anhydrotetracycline <=> H2O + NADP + 12-Dehydrotetracycline (rxn02851; conditional)
NADPH + H+ + 12-Dehydrotetracycline <=> NADP + Tetracycline (rxn03758; gapfilling)
NADPH + O2 + H+ + 6-Methylpretetramide <=> H2O + NADP + 4-Hydroxy-6-methylpretetramide (rxn14053; gapfilling)